Pathway figure: Transcriptome and Co-expression Network Analyses Reveal Differential Gene Expression and Pathways in Response to Severe Drought Stress in Peanut (Arachis hypogaea L.)
Paper: Transcriptome and Co-expression Network Analyses Reveal Differential Gene Expression and Pathways in Response to Severe Drought Stress in Peanut (Arachis hypogaea L.). Nannan Zhao, et al. Front Genet. 2021;12:672884. PMC8120245, F7

Caption: Drought responsive genes in plant hormone signal transduction pathway. (A) IAA signal transduction pathway; (B) ABA signal transduction pathway; (C) GA signal transduction pathway; (D) BR signal transduction pathway; (E) JA signal transduction pathway. Relative expression levels are normalized based on the Z-score and shown as a color gradient from low (blue) to high (red). The columns in heat map are 5, 7, and 9 days of well-watered condition, and 5, 7 and 9 days of drought-treated condition under severe drought from left to right, respectively.
